Organism: Pseudomonas aeruginosa PAO1
Location: Extracellular
General function: bacterial-type flagellum assembly, movement of cell or subcellular component, bacterial-type flagellum-dependent cell motility

Protein: flagellar basal-body rod protein FlgG (flgG, PA1082)